MNXR156434: Exchange of Cyanosulfurous Acid Anion

Reaction: Cyanosulfurous Acid Anion (MNXM47980) [side 1] = Cyanosulfurous Acid Anion (MNXM47980) [side 2]
Mass and charge balanced. Transport between compartments.
Compounds:
- Cyanosulfurous Acid Anion (MNXM47980; biggM:CE1950), CH2NO2S, charge 0, SMILES [H]O[S](C#N)O[H]

The same reaction in each source database:
- BiGG EX_CE1950_e (Exchange of Cyanosulfurous Acid Anion): Cyanosulfurous Acid Anion [model boundary] = Cyanosulfurous Acid Anion [extracellular]
